Positive roles of skin microbiota across the major stages of wound healing
Dynamic remodeling of skin microbiota during healthy homeostatic and wound repair conditions. Hailv Ye, et al. Front Microbiol. 2026 Feb 19;17(NA). PMC12960600, F3

Positive roles of skin microbiota across the major stages of wound healing. (A) During the inflammatory phase, S. epidermidis modulates keratinocyte NF-κB and TLR signaling through LTA and LP78, limiting excessive inflammation. Staphylococcus aureus suppresses inflammatory responses via SpA and Sbi. Concurrently, commensals restrict pathogen overgrowth via QS interference and perforin-2–mediated clearance, and stimulate chemokine and type I interferon signaling to facilitate the transition toward tissue repair. (B) In the proliferative phase, re-epithelialization, ECM deposition, and granulation tissue formation are coordinated by reparative immune cells and commensal-derived signals. S. epidermidis promotes keratinocyte migration via TA and induces repair-associated unconventional T cells, including γδ T cells, MAIT cells, and tissue-repair CD8+ T cells, which produce growth factors and type 2 cytokines. Together with microbial metabolites and host growth factors, these signals accelerate keratinocyte proliferation, fibroblast activation, and neovascularization. (C) During the remodeling phase, microbial signals contribute to tissue maturation, barrier restoration, hair follicle regeneration, and scar modulation. Commensal-induced hypoxic signaling and AHR pathway activation promote epidermal reconstruction, whereas specific microbial factors influence collagen reorganization and the outcomes of fibrosis, highlighting the role of the skin microbiota in determining long-term wound architecture and functional recovery. Created with BioRender.com TA trace amines, LP78 lipopeptide 78, TLR Toll-like receptor, TNF tumor necrosis factor, DC dendritic cell, pDC plasmacytoid dendritic cell, MHC major histocompatibility complex, MMPs matrix metalloproteinases, AHR aryl hydrocarbon receptor, ECM extracellular matrix, LTA lipoteichoic acid, HIF-1α hypoxia-inducible factor 1 alpha, β2-AR beta-2 adrenergic receptor, 3-IAID indole-3-aldehyde, fMet N-formylmethionine, S. epidermidis Staphylococcus epidermidis, S. aureus Staphylococcus aureus, S. capitis Staphylococcus capitis, A.faecalis Alcaligenes faecalis

Candidate Homo sapiens genes, from OCR of the figure and alias matching: LTA, AIP, AHR, TLR2, HBD, IL10, TLR3, AREG, FGF7, CXCL10, IL13, IGF1, HGF, PDC, FGF2
